beta-galactofuranoside beta-1,5-galactofuranosyltransferase
KEGG ortholog K27841
Symbol: GFSA, GFSB, GFSC
EC: 2.4.1.398

[Functional classification]
* KEGG Orthology (KO) > Brite Hierarchies > Protein families: metabolism > Glycosyltransferases
* Enzymes > 2. Transferases > 2.4  Glycosyltransferases > 2.4.1  Hexosyltransferases > 2.4.1.398  beta-galactofuranoside beta-1,5-galactofuranosyltransferase
* Glycosyltransferases > Polysaccharide > Structural polysaccharide

[Cross-references]
* CAZy: GT31

[References]
* Katafuchi Y et al. GfsA is a beta1,5-galactofuranosyltransferase involved in the biosynthesis of the galactofuran side chain of fungal-type galactomannan in Aspergillus fumigatus. Glycobiology 27:568-581 (2017) doi:10.1093/glycob/cwx028
